MLLT6 (Homo sapiens): relations recorded in Comparative Toxicogenomics Database
This database curates links between chemicals and genes. Its gene-to-gene pairs are inferred by rule, often only because both genes are linked to the same chemical, so the cited papers may not show a direct effect.

MLLT6 has its expression controlled by NOG [PMID 27188386].
MLLT6 has its state changed by OGA.
MLLT6 is affected by 3-methylcholanthrene [PMID 20348232]; Aroclor 1254 [PMID 16934159]; Arsenic [PMID 25304211]; FR900359 [PMID 37730182]; Resveratrol [PMID 23557933]; S-(1,2-dichlorovinyl)-L-cysteine [PMID 35811015]; acrylamide [PMID 32763439]; atrazine [PMID 22378314]; benzo[a]pyrene [PMID 27901495]; butanal [PMID 26079696]; caffeine [PMID 35688186]; cisplatin [PMID 27594783]; coumarin [PMID 35688186]; dicrotophos [PMID 28302478]; dorsomorphin [PMID 27188386]; enzyme inhibitor [PMID 23301498]; lipopolysaccharide [PMID 35811015]; paracetamol [PMID 21420995]; trichostatin A [PMID 28542535]; urethane [PMID 28818685]; valproic acid [PMID 26272509, 27188386, 28001369, 29154799].
MLLT6 is in a complex with AHR.